rRNA endonuclease
KEGG ortholog K01171
Symbol: sar
EC: 4.6.1.23
